Reactions and enzymes of one metabolic pathway
- hexokinase (EC 2.7.1.1) [Homo sapiens HKDC1, HK1, HK2, HK3, GCK; Mus musculus Hkdc1, Hk1, Hk2, Hk3, Gck; Saccharomyces cerevisiae S288C HXK1, HXK2; Arabidopsis thaliana HXK1, HXK2, HXK3, At3g20040, At1g47840, At4g37840]; glucokinase (EC 2.7.1.2) [Saccharomyces cerevisiae S288C EMI2, GLK1; Escherichia coli K-12 glk; Bacillus subtilis subsp. subtilis str. 168 glcK]; fructokinase (EC 2.7.1.4) [Escherichia coli K-12 mak; Arabidopsis thaliana At2g31390, At1g06030, At1g06020, At3g59480, At4g10260, At1g66430, At5g51830, At1g50390; Bacillus subtilis subsp. subtilis str. 168 gmuE]; allose kinase (EC 2.7.1.55) [Escherichia coli K-12 alsK]; N-acylmannosamine kinase (EC 2.7.1.60) [Homo sapiens GNE, NAGK; Mus musculus Gne, Nagk; Escherichia coli K-12 nanK]; mannokinase (EC 2.7.1.7): ATP + D-mannose = ADP + D-mannose 6-phosphate
   note: natural substrates
   ids: KEGG R01326; MetaCyc MANNKIN-RXN; SABIO-RK 575; BRENDA BR47797
- mannose-6-phosphate isomerase (EC 5.3.1.8) [Homo sapiens MPI; Mus musculus Mpi; Saccharomyces cerevisiae S288C PMI40; Escherichia coli K-12 manA; Arabidopsis thaliana PMI1, PMI2; Bacillus subtilis subsp. subtilis str. 168 manA, gmuF, yvyI]; glucose-6-phosphate isomerase (EC 5.3.1.9) [Homo sapiens GPI; Mus musculus Gpi; Saccharomyces cerevisiae S288C PGI1; Escherichia coli K-12 pgi; Arabidopsis thaliana PGI1, PGIC; Bacillus subtilis subsp. subtilis str. 168 pgi]: D-Mannose 6-phosphate = D-fructose 6-phosphate
   note: natural substrates
   ids: KEGG R00772,R01819; MetaCyc MANNPISOM-RXN; SABIO-RK 1124; BRENDA BR239
Gene names in square brackets are Swiss-Prot proteins with that EC number.

Pathway: D-mannose degradation II (MetaCyc pathway; reactions matched in BKMS-react)